ADP-L-glycero-beta-D-manno-heptose biosynthesis in Shewanella baltica (strain OS223)

Class: Nucleotide-sugar biosynthesis

Sub-pathway: ADP-L-glycero-beta-D-manno-heptose from D-glycero-beta-D-manno-heptose 7-phosphate
Step 1 of 4: Bifunctional protein HldE, gene hldE (Sbal223_0937), UniProt B8EE43, EC 2.7.1.167, 2.7.7.70
  D-glycero-beta-D-manno-heptose 7-phosphate + ATP = D-glycero-beta-D-manno-heptose 1,7-bisphosphate + ADP + H(+) [RHEA:27473]
  D-glycero-beta-D-manno-heptose 1-phosphate + ATP + H(+) = ADP-D-glycero-beta-D-manno-heptose + diphosphate [RHEA:27465]
  Evidence for the pathway: by sequence model
Step 3 of 4: Bifunctional protein HldE, gene hldE (Sbal223_0937), UniProt B8EE43, EC 2.7.1.167, 2.7.7.70
  D-glycero-beta-D-manno-heptose 7-phosphate + ATP = D-glycero-beta-D-manno-heptose 1,7-bisphosphate + ADP + H(+) [RHEA:27473]
  D-glycero-beta-D-manno-heptose 1-phosphate + ATP + H(+) = ADP-D-glycero-beta-D-manno-heptose + diphosphate [RHEA:27465]
  Function: Catalyzes the phosphorylation of D-glycero-D-manno-heptose 7-phosphate at the C-1 position to selectively form D-glycero-beta-D-manno-heptose-1,7-bisphosphate.
  Function: Catalyzes the ADP transfer from ATP to D-glycero-beta-D-manno-heptose 1-phosphate, yielding ADP-D-glycero-beta-D-manno-heptose.
  Evidence for the pathway: by sequence model
